Organism: Homo sapiens
Source: CORUM
Cell line: Jurkat cells, L1210 cells
Purification: coimmunoprecipitation; western blot; Identification by mass spectrometry
Reference: PMID 34508625

Subunits (2):
- ABL1 (ABL proto-oncogene 1, non-receptor tyrosine kinase): Tyrosine-protein kinase ABL1
- TPM2 (tropomyosin 2): Tropomyosin beta chain

Complex: ABL1-TPM2 complex
Synonyms: ABL1-HEL-S-273 complex
Functions: actin binding; tropomyosin binding; protein tyrosine kinase binding
Disease: ABL1 is involved in T-cell acute lymphoblastic leukemia (T-ALL) (PMID: 34508625).
Drugs: The ABL1-specific inhibitor Nilotinib significantly reduced the leukemia cell migration of Jurkat and L1210 cells induced by CXCL12 in vitro and infiltration into spleen in vivo, indicating the possible application of Nilotinib in T-ALL treatment (PMID: 34508625).
